SAK1 (SGD:S000000931)
GO-CAM causal activity model. Organism: Saccharomyces cerevisiae S288C.

Annotated activities:
- SAK1 acts in regulation of glycogen biosynthetic process [PMID 15340085]
- SAK1 acts in regulation of protein localization to nucleus (part of cellular response to glucose starvation; input GAL83) [PMID 15340085]
- SAK1 acts in regulation of pseudohyphal growth [PMID 19880754]
- SAK1 acts in regulation of DNA-templated DNA replication [PMID 9341678]
- SAK1 has protein kinase activity [PMID 16319894]
- SAK1 has protein serine/threonine kinase activity; input SNF1 [PMID 27524664]
- SAK1 has protein serine/threonine kinase activity [PMID 16201971]
Other statements:
- SAK1 (located in cytoplasm) [PMID 22289182]
- SAK1 (located in cytosol) [PMID 26928762]